Propanoate metabolism in Zea mays
Subsystem of Published model iRS1563, a genome-scale metabolic model of Zea mays. It holds 7 reactions and 6 genes.
The model file names no subsystems; reactions are grouped by the subsystem or pathway that their identifiers have in BiGG, VMH, KEGG or MetaCyc, so a group may be only a fragment of its pathway.

- Orthophosphate + Propanoyl-CoA <-> CoA + Propanoyl phosphate in the cytoplasm. propanoyl-CoA:phosphate propanoyltransferase, encoded by LOC100283443.
- H2O + 1-Aminocyclopropane-1-carboxylate <-> NH3 + 2-Oxobutanoate in the cytoplasm. 1-aminocyclopropane-1-carboxylate aminohydrolase (isomerizing); 1-aminocyclopropane-1-carboxylate endolyase (deaminating), no gene assigned.
- NAD+ + 2-Hydroxybutanoic acid -> NADH + H+ + 2-Oxobutanoate in the cytoplasm. 2-Hydroxybutyrate:NAD+ oxidoreductase, encoded by LOC103648617 or LOC100283790.
- Glycerone phosphate -> Orthophosphate + Methylglyoxal in the cytoplasm. glycerone-phosphate phosphate-lyase (methylglyoxal-forming), no gene assigned.
- ATP + Propanoate <-> Diphosphate + Propionyladenylate in the cytoplasm. ATP:propanoate adenyltransferase, encoded by LOC100279822 or LOC100191838.
- NAD+ + Propane-1,2-diol <-> NADH + H+ + (S)-Lactaldehyde in the cytoplasm. Propane-1,2-diol:NAD+ oxidoreductase, no gene assigned.
- Propanoyl-CoA + Electron-transferring flavoprotein <-> Propenoyl-CoA + Reduced electron-transferring flavoprotein in the cytoplasm. Propanoyl-CoA:(acceptor) 2,3-oxidoreductase, encoded by LOC100274380.